MNXR182424: RXN-8053.c.plantexp.NAD_NADH

Reaction: NADH + H(+) + (+)-artemisinic aldehyde = NAD(+) + (11R)-dihydroartemisinic aldehyde
Mass and charge balanced.
EC numbers: 1.1.1.-

The same reaction in each source database:
- ModelSEED rxn37631 (RXN-8053.c.plantexp.NAD_NADH): NADH + H+ + artemisinic aldehyde = NAD + (11R)-dihydroartemisinic aldehyde
